Pathway: GMP biosynthesis
Organism: Salmonella paratyphi A (strain AKU_12601)

Class: Purine metabolism

Sub-pathway: GMP from XMP (L-Gln route)
Step 1 of 1: GMP synthase [glutamine-hydrolyzing], gene guaA (SSPA0334), UniProt B5BAZ5, EC 6.3.5.2
  XMP + L-glutamine + ATP + H2O = GMP + L-glutamate + AMP + diphosphate + 2 H(+) [RHEA:11680]
  Evidence for the pathway: by sequence model
